1L-6-hydroxymethyl-chiro-inositol 2(R)-2-O-methyl-3-O-octadecylcarbonate
organism not stated, Comparative Toxicogenomics Database, MeSH C477931

1L-6-hydroxymethyl-chiro-inositol 2(R)-2-O-methyl-3-O-octadecylcarbonate results in decreased activity of protein:
- AKT1 (PMID 16178010)
